SCF(TIR1) ubiquitin ligase complex, variant CUL2-RBX1B-ASK9
Organism: Arabidopsis thaliana
Complex Portal accession: CPX-1586
Also called: CRL1 complex; Cullin-RING Ligase 1 complex; Cullin-RING ubiquitin Ligase 1 complex; Cullin-Really Interesting New Gene E3 Ligase 1; Cullin-RING E3 ubiquitin ligase 1; SCF-TIR1 ubiquitin-ligase complex
Assembly: Heterotetramer

SCF-TIR1 is a member of the SCF (Skp1-Cullin-F-box) E3 ubiquitin ligase family, which catalyse the last step of ubiquitination cascade, promoting transfer of ubiquitin from an E2 enzyme to form a covalent bond with a substrate lysine. It perceives auxin signal and degrades Aux/IAA transcription repressors.

Properties: CUL2 is elongated and functions as a scaffold in the complex. ASK9 binds to the N-terminal region of CUL2 and acts as an adapter recruiting the F-box protein TIR1 which binds to indole-3-acetic acid (IAA) and the substrate, Aux/IAA transcription repressors. RBX1B binds to the C-terminal cullin-homology domain of CUL2 and recruits E2 enzyme. The leucine-rich repeat domain of TIR1 contains an inositol hexakisphosphate co-factor and recognizes auxin and the Aux/IAA polypeptide substrate through a single surface pocket. Anchored to the base of the TIR1 pocket, auxin binds to a partially promiscuous site. Docked on top of auxin, the Aux/IAA substrate peptide occupies the rest of the TIR1 pocket and completely encloses the hormone-binding site. By filling in a hydrophobic cavity at the protein interface, auxin enhances the TIR1-substrate interactions by acting as a molecular glue.

Gene Ontology: response to auxin (GO:0009733); SCF ubiquitin ligase complex (GO:0019005); auxin-activated signaling pathway (GO:0009734)

Components:
1. myo-inositol hexakisphosphate (CHEBI:17401), 1 copy
2. zinc(2+) (CHEBI:29105), 3 copies
3. TIR1 (Protein TRANSPORT INHIBITOR RESPONSE 1, UniProt Q570C0), 1 copy
4. ASK9 (SKP1-like protein 9, UniProt Q9LSX9), 1 copy
5. RBX1B (RING-box protein 1b, UniProt Q9M2B0), 1 copy
6. CUL2 (Cullin-2, UniProt Q9SRZ0), 1 copy

Ligands: indole-3-acetic acid (IAA) (CHEBI:16411)
EC: 2.3.2.27
Evidence: biological system reconstruction evidence based on inference from background scientific knowledge used in manual assertion (ECO:0005547)
References: PMID 21554755, PMID 17410169